Organism: Escherichia coli K-12 MG1655
General function: ATP binding

Gene Ontology
Function: amidase activity; ATP binding

Protein: Protein bax (bax, b3570, UniProt P27297)